Curated chemical-gene interactions, Comparative Toxicogenomics Database (part 30 of 50)
Organism: Mus musculus

- [the compound results in increased expression of PTGS2 mRNA] which results in increased chemical synthesis of Dinoprostone (PMID 11405284)
- [the compound results in increased expression of PTGS2 protein] which results in increased abundance of Dinoprostone (PMID 14530214, 18305957, 22101131)
- [the compound results in increased expression of PTGS2 protein] which results in increased chemical synthesis of Dinoprostone (PMID 11094054, 11500931, 11978490)
- [the compound results in increased expression of PTGS2 protein] which results in increased secretion of Dinoprostone (PMID 20737476)
- luteolin-7-O-glucuronide inhibits the reaction [the compound results in increased expression of PTGS2 mRNA] (PMID 32187984)
- LY 311727 inhibits the reaction [the compound results in increased expression of PTGS2 mRNA] (PMID 11094054)
- LY 311727 inhibits the reaction [the compound results in increased expression of PTGS2 protein] (PMID 11094054)
- lycorine inhibits the reaction [the compound results in increased expression of PTGS2 protein] (PMID 22155741)
- [Manganese co-treated with the compound] results in increased expression of PTGS2 mRNA (PMID 20589745)
- matairesinol inhibits the reaction [the compound results in increased expression of PTGS2 protein] (PMID 21048310, 28512713)
- Melitten inhibits the reaction [the compound results in increased expression of PTGS2 mRNA] (PMID 17570326)
- Melitten inhibits the reaction [[the compound results in increased expression of PTGS2 protein] which results in increased chemical synthesis of Dinoprostone] (PMID 15529353, 17067557, 17570326)
- monotropein inhibits the reaction [the compound results in increased expression of PTGS2 mRNA] (PMID 23261679)
- monotropein inhibits the reaction [the compound results in increased expression of PTGS2 protein] (PMID 23261679)
- morroniside inhibits the reaction [the compound results in increased expression of PTGS2 mRNA] (PMID 34029560)
- morroniside inhibits the reaction [the compound results in increased expression of PTGS2 protein] (PMID 34029560)
- N-(4-O-glycerol-3-methoxybenzyl)nonivamide inhibits the reaction [the compound results in increased expression of PTGS2 protein] (PMID 17855475)
- narciclasine inhibits the reaction [the compound results in increased expression of PTGS2 mRNA] (PMID 30738987)
- narciclasine inhibits the reaction [the compound results in increased expression of PTGS2 protein] (PMID 30738987)
- naringenin inhibits the reaction [the compound results in increased expression of PTGS2 mRNA] (PMID 21341175)
- naringin inhibits the reaction [the compound results in increased expression of PTGS2 mRNA] (PMID 16137700)
- nimesulide inhibits the reaction [[Galactosamine co-treated with the compound] results in increased expression of PTGS2 mRNA] (PMID 22107987)
- nimesulide inhibits the reaction [[Galactosamine co-treated with the compound] results in increased expression of PTGS2 protein] (PMID 22107987)
- nimesulide inhibits the reaction [the compound results in increased expression of PTGS2 mRNA] (PMID 19931610)
- nonylphenol inhibits the reaction [the compound results in increased expression of PTGS2 protein] (PMID 28168795)
- notoginsenoside R1 inhibits the reaction [the compound results in increased expression of PTGS2 mRNA] (PMID 25472953)
- ochratoxin A inhibits the reaction [the compound results in increased expression of PTGS2 protein] (PMID 18647641)
- Organoselenium Compounds results in decreased susceptibility to [the compound results in increased expression of PTGS2 protein] (PMID 20883674)
- Particulate Matter analog inhibits the reaction [the compound results in increased expression of PTGS2 mRNA] (PMID 15551400)
- Particulate Matter analog promotes the reaction [the compound results in increased expression of PTGS2 mRNA] (PMID 15551400)
- pelargonidin inhibits the reaction [the compound results in increased expression of PTGS2 mRNA] (PMID 21341175)
- PF 3845 inhibits the reaction [the compound results in increased expression of PTGS2 mRNA] (PMID 31121907)
- PF 3845 inhibits the reaction [the compound results in increased expression of PTGS2 protein] (PMID 31121907)
- phlorofucofuroeckol A inhibits the reaction [the compound results in increased expression of PTGS2 mRNA] (PMID 21963823)
- pinoresinol inhibits the reaction [the compound results in increased expression of PTGS2 protein] (PMID 21191767)
- pirinixic acid inhibits the reaction [the compound results in increased expression of PTGS2 mRNA] (PMID 21300114)
- Piroxicam inhibits the reaction [the compound results in increased expression of PTGS2 mRNA] (PMID 19931610)
- Plant Extracts inhibits the reaction [the compound results in increased expression of PTGS2 mRNA] (PMID 19332304, 20848677, 21465277)
- Plant Extracts inhibits the reaction [the compound results in increased expression of PTGS2 protein] (PMID 19332304, 21375325, 21465277)
- Plant Extracts inhibits the reaction [[the compound results in increased expression of PTGS2 protein] which results in increased chemical synthesis of Dinoprostone] (PMID 20848677)
- Plant Oils inhibits the reaction [the compound results in increased expression of PTGS2 mRNA] (PMID 28906110)
- Plant Oils inhibits the reaction [the compound results in increased expression of PTGS2 protein] (PMID 28906110)
- platycodin D inhibits the reaction [the compound results in increased expression of PTGS2 mRNA] (PMID 15748625)
- platycodin D inhibits the reaction [the compound results in increased expression of PTGS2 protein] (PMID 15748625)
- Polymyxin B inhibits the reaction [the compound results in increased expression of PTGS2 protein] (PMID 23500011)
- Polysaccharides inhibits the reaction [the compound results in increased expression of PTGS2 mRNA] (PMID 21322561)
- prim-O-glucosylcimifugin inhibits the reaction [the compound results in increased expression of PTGS2 mRNA] (PMID 28839360)
- prim-O-glucosylcimifugin inhibits the reaction [the compound results in increased expression of PTGS2 protein] (PMID 28839360)
- prolinedithiocarbamate inhibits the reaction [the compound results in increased expression of PTGS2 mRNA] (PMID 22974838)
- Propranolol promotes the reaction [the compound results in increased expression of PTGS2 protein] (PMID 12872987)
- prosapogenin D methyl ester inhibits the reaction [the compound results in increased expression of PTGS2 mRNA] (PMID 18981583)
- prosapogenin D methyl ester inhibits the reaction [the compound results in increased expression of PTGS2 protein] (PMID 18981583)
- prostaglandin A1 inhibits the reaction [the compound results in increased expression of PTGS2 mRNA] (PMID 12031542)
- protocatechuic acid inhibits the reaction [the compound results in decreased expression of PTGS2 protein] (PMID 36807594)
- protocatechuic acid inhibits the reaction [the compound results in increased expression of PTGS2 protein] (PMID 31306686)
- protoporphyrin IX inhibits the reaction [Plant Extracts inhibits the reaction [the compound results in increased expression of PTGS2 protein]] (PMID 21827494)
- pterostilbene inhibits the reaction [the compound results in increased expression of PTGS2] (PMID 22842666)
- pterostilbene inhibits the reaction [the compound results in increased expression of PTGS2 protein] (PMID 23731018)
- PTGS2 protein mutant form affects the susceptibility to the compound (PMID 19758985)
- PTGS2 protein results in increased susceptibility to the compound (PMID 19758985)
- pyrazolanthrone inhibits the reaction [the compound results in increased expression of PTGS2 mRNA] (PMID 23268108, 23727179)
- pyrazolanthrone inhibits the reaction [the compound results in increased expression of PTGS2 protein] (PMID 23727179, 23735482)
- pyrazolanthrone inhibits the reaction [[the compound results in increased expression of PTGS2 protein] which results in increased chemical synthesis of Dinoprostone] (PMID 18507870)
- pyrazolanthrone promotes the reaction [the compound results in increased expression of PTGS2 protein] (PMID 18481333)
- pyrrolidine dithiocarbamic acid inhibits the reaction [the compound results in increased expression of PTGS2 mRNA] (PMID 24365262, 24859013)
- pyrrolidine dithiocarbamic acid inhibits the reaction [the compound results in increased expression of PTGS2 protein] (PMID 16765938)
- [Quercetin co-treated with the compound] results in decreased expression of PTGS2 mRNA (PMID 38823456)
- Quercetin inhibits the reaction [the compound results in increased expression of PTGS2 mRNA] (PMID 22210036, 23735482)
- Quercetin inhibits the reaction [the compound results in increased expression of PTGS2 protein] (PMID 11500931, 15630180, 22210036)
- quercetin pentaacetate inhibits the reaction [the compound results in increased expression of PTGS2 protein] (PMID 11500931)
- resolvin D1 inhibits the reaction [the compound results in increased expression of PTGS2 mRNA] (PMID 21724996)
- resolvin D2 inhibits the reaction [the compound results in increased expression of PTGS2 mRNA] (PMID 21724996)
- Resveratrol analog inhibits the reaction [the compound results in increased expression of PTGS2 mRNA] (PMID 17125270)
- Resveratrol inhibits the reaction [the compound results in increased expression of PTGS2 mRNA] (PMID 17125270, 22363816, 22952890)
- Resveratrol inhibits the reaction [the compound results in increased expression of PTGS2 protein] (PMID 10718345, 16116226, 22025971)
- Rosiglitazone inhibits the reaction [the compound results in increased expression of PTGS2 mRNA] (PMID 11343698)
- Rutin inhibits the reaction [the compound results in increased expression of PTGS2 protein] (PMID 11500931)
- S-allylcysteine inhibits the reaction [[the compound co-treated with Galactosamine] results in increased expression of PTGS2 protein] (PMID 32453893)
- salvianolic acid A inhibits the reaction [the compound results in increased expression of PTGS2 protein] (PMID 31654708)
- salvin inhibits the reaction [the compound results in increased expression of PTGS2 protein] (PMID 21375325)
- SB 203580 inhibits the reaction [the compound results in increased expression of PTGS2 mRNA] (PMID 23268108, 23727179, 26691871)
- SB 203580 inhibits the reaction [the compound results in increased expression of PTGS2 protein] (PMID 16765938, 23727179, 23735482)
- scutellarein tetramethyl ether inhibits the reaction [the compound results in increased expression of PTGS2 mRNA] (PMID 23535395)
- scutellarein tetramethyl ether inhibits the reaction [the compound results in increased expression of PTGS2 protein] (PMID 23535395)
- Scutellaria baicalensis extract inhibits the reaction [the compound results in increased expression of PTGS2 protein] (PMID 21299906)
- Sealapex promotes the reaction [the compound results in increased expression of PTGS2 mRNA] (PMID 17963957)
- Selenium deficiency promotes the reaction [the compound results in increased expression of PTGS2 protein] (PMID 11978490)
- Selenium deficiency promotes the reaction [[the compound results in increased expression of PTGS2 protein] which results in increased chemical synthesis of Dinoprostone] (PMID 11978490)
- septilin inhibits the reaction [the compound results in increased activity of PTGS2 protein] (PMID 20384571)
- sesamol inhibits the reaction [the compound results in increased expression of PTGS2 protein] (PMID 30261164)
- shogaol inhibits the reaction [the compound results in increased expression of PTGS2 mRNA] (PMID 18683823)
- shogaol inhibits the reaction [the compound results in increased expression of PTGS2 protein] (PMID 18683823)
- S Ht31 inhibits the reaction [the compound results in increased expression of PTGS2 protein] (PMID 24003391)
- sinapinic acid inhibits the reaction [the compound results in increased expression of PTGS2 mRNA] (PMID 18841975)
- sinapinic acid inhibits the reaction [the compound results in increased expression of PTGS2 protein] (PMID 18841975)
- sodium pentaborate analog inhibits the reaction [the compound results in increased expression of PTGS2 mRNA] (PMID 27206737)
- Sodium Selenite inhibits the reaction [the compound results in increased expression of PTGS2 protein] (PMID 18279804, 18481333)
- Sodium Selenite inhibits the reaction [pyrazolanthrone promotes the reaction [the compound results in increased expression of PTGS2 protein]] (PMID 18481333)
- sophocarpine inhibits the reaction [the compound results in increased expression of PTGS2 protein] (PMID 21978812)
- sophoricoside inhibits the reaction [the compound results in increased expression of PTGS2 mRNA] (PMID 37741537)
- sophoricoside inhibits the reaction [the compound results in increased expression of PTGS2 protein] (PMID 37741537)
- soyasaponin I inhibits the reaction [the compound results in increased expression of PTGS2 protein] (PMID 20923188)
- STAT3 protein inhibits the reaction [prim-O-glucosylcimifugin inhibits the reaction [the compound results in increased expression of PTGS2 protein]] (PMID 28839360)
- Stigmasterol inhibits the reaction [the compound results in increased expression of PTGS2 mRNA] (PMID 23535395)
- Stigmasterol inhibits the reaction [the compound results in increased expression of PTGS2 protein] (PMID 23535395)
- syringaresinol inhibits the reaction [the compound results in increased expression of PTGS2 protein] (PMID 21191767)
- Tamoxifen inhibits the reaction [Estradiol inhibits the reaction [the compound results in increased expression of PTGS2 protein]] (PMID 15256495)
- taxifolin inhibits the reaction [the compound results in increased expression of PTGS2 mRNA] (PMID 21341175)
- terameprocol affects the reaction [the compound results in increased expression of PTGS2 protein] (PMID 19133137)
- terameprocol inhibits the reaction [the compound results in increased expression of PTGS2 mRNA] (PMID 19133137)
- [Tetrachlorodibenzodioxin co-treated with the compound] results in increased expression of PTGS2 mRNA (PMID 29689377)
- tetrahydrocurcumin inhibits the reaction [the compound results in increased expression of PTGS2 mRNA] (PMID 18507010)
- Thalidomide analog inhibits the reaction [the compound results in increased expression of PTGS2] (PMID 11705847)
- Thalidomide inhibits the reaction [the compound results in increased expression of PTGS2 mRNA] (PMID 11705847)
- Thalidomide inhibits the reaction [the compound results in increased expression of PTGS2 protein] (PMID 11705847)
- Thiourea results in decreased susceptibility to [the compound results in increased expression of PTGS2 protein] (PMID 20637185)
- TLR4 gene mutant form affects the reaction [the compound results in increased expression of PTGS2 protein] (PMID 23000425)
- TLR4 gene mutant form inhibits the reaction [the compound results in increased expression of PTGS2 mRNA] (PMID 23000425)
- TLR4 protein affects the reaction [the compound results in increased expression of PTGS2 mRNA] (PMID 11123339)
- torularhodin inhibits the reaction [the compound results in increased expression of PTGS2 mRNA] (PMID 36771110)
- Tosylphenylalanyl Chloromethyl Ketone inhibits the reaction [the compound results in increased expression of PTGS2 mRNA] (PMID 18449507)
- Tosylphenylalanyl Chloromethyl Ketone inhibits the reaction [the compound results in increased expression of PTGS2 protein] (PMID 18449507)
- tricyclodecane-9-yl-xanthogenate inhibits the reaction [the compound results in increased expression of PTGS2 mRNA] (PMID 12872987)
- tricyclodecane-9-yl-xanthogenate inhibits the reaction [the compound results in increased expression of PTGS2 protein] (PMID 12872987)
- triptolide inhibits the reaction [Dipyridamole inhibits the reaction [the compound results in increased expression of PTGS2 protein]] (PMID 16765938)
- Triterpenes inhibits the reaction [the compound results in increased expression of PTGS2 mRNA] (PMID 25239868)
- Triterpenes inhibits the reaction [the compound results in increased expression of PTGS2 protein] (PMID 25239868)
- Ursolic Acid inhibits the reaction [the compound results in increased expression of PTGS2 protein] (PMID 25753845)
- vanillin inhibits the reaction [the compound results in increased expression of PTGS2 mRNA] (PMID 17465205)
- Vaticanol B inhibits the reaction [the compound results in increased expression of PTGS2 protein] (PMID 17475668)
- VEGFC protein inhibits the reaction [the compound results in increased expression of PTGS2 protein] (PMID 33157413)
- Vehicle Emissions analog inhibits the reaction [the compound results in increased expression of PTGS2 mRNA] (PMID 15551400)
- Vehicle Emissions analog promotes the reaction [the compound results in increased expression of PTGS2 mRNA] (PMID 15551400)
- withaferin A inhibits the reaction [the compound results in increased expression of PTGS2 mRNA] (PMID 21396905)
- withaferin A inhibits the reaction [[the compound results in increased expression of PTGS2 protein] which results in increased chemical synthesis of Dinoprostone] (PMID 21396905)
- Wortmannin inhibits the reaction [Resveratrol inhibits the reaction [the compound results in increased expression of PTGS2 mRNA]] (PMID 22952890)
- Wortmannin inhibits the reaction [Resveratrol inhibits the reaction [the compound results in increased expression of PTGS2 protein]] (PMID 22952890)
- zinc protoporphyrin inhibits the reaction [sesamol inhibits the reaction [the compound results in increased expression of PTGS2 protein]] (PMID 30261164)
- zinc protoporphyrin promotes the reaction [the compound results in increased expression of PTGS2 protein] (PMID 24003391)
- [Ethanol co-treated with the compound] results in increased expression of PTPN1 mRNA (PMID 31711802)
- [Ethanol co-treated with the compound] results in increased expression of PTPN1 protein (PMID 31711802)
- PTPN1 protein promotes the reaction [[Ethanol co-treated with the compound] results in increased expression of TNF mRNA] (PMID 31711802)
- PTPN1 protein promotes the reaction [[Ethanol co-treated with the compound] results in increased expression of TNF protein] (PMID 31711802)
- PTPN1 protein promotes the reaction [[Ethanol co-treated with the compound] results in increased phosphorylation of RELA protein] (PMID 31711802)
- [Tetrachlorodibenzodioxin co-treated with the compound] results in decreased expression of PTPN3 mRNA (PMID 21212295)
- CRT 0066101 inhibits the reaction [the compound results in increased expression of PTPRC mRNA] (PMID 37182445)
- Adenosine Triphosphate promotes the reaction [the compound results in increased expression of PYCARD mRNA] (PMID 29545090)
- Adenosine Triphosphate promotes the reaction [the compound results in increased expression of PYCARD protein] (PMID 29545090)
- diallyl disulfide inhibits the reaction [[Ethanol co-treated with the compound] results in increased expression of PYCARD protein] (PMID 35526736)
- diallyl trisulfide inhibits the reaction [[the compound co-treated with Uric Acid] promotes the reaction [PYCARD protein binds to PYCARD protein]] (PMID 36796188)
- epigallocatechin gallate inhibits the reaction [the compound results in increased expression of PYCARD mRNA] (PMID 36056792)
- epigallocatechin gallate inhibits the reaction [the compound results in increased expression of PYCARD protein] (PMID 36056792)
- [Ethanol co-treated with the compound] results in increased expression of PYCARD protein (PMID 35526736)
- leojaponin inhibits the reaction [[Nigericin co-treated with the compound] results in increased expression of and results in increased polymerization of PYCARD protein] (PMID 34118343)
- [the compound co-treated with Uric Acid] promotes the reaction [PYCARD protein binds to PYCARD protein] (PMID 36796188)
- [the compound results in increased susceptibility to bavachinin] promotes the reaction [PYCARD protein binds to PYCARD protein] (PMID 38969277)
- [Nigericin co-treated with the compound] results in increased expression of and results in increased polymerization of PYCARD protein (PMID 34118343)
- [triptolide co-treated with the compound] results in increased expression of PYCARD mRNA (PMID 36328986)
- [Tetrachlorodibenzodioxin co-treated with the compound] results in increased methylation of QSOX1 gene (PMID 21212295)
- RAB27A affects the susceptibility to the compound (PMID 21746860)
- RAB27A protein affects the reaction [the compound results in increased secretion of TNF protein] (PMID 21746860)
- NSC 23766 inhibits the reaction [the compound results in increased activity of RAC1 protein] (PMID 21511011)
- NSC 23766 inhibits the reaction [the compound results in increased activity of RAC2 protein] (PMID 21511011)
- Rosmarinic Acid promotes the reaction [the compound results in increased expression of RACK1 protein] (PMID 38103880)
- (+)-JQ1 compound inhibits the reaction [the compound results in increased expression of RALGDS mRNA] (PMID 25890327)
- [Tetrachlorodibenzodioxin co-treated with the compound] results in decreased expression of RALGDS mRNA (PMID 21212295)
- Clopidogrel inhibits the reaction [the compound results in increased expression of RAN mRNA] (PMID 19172522)
- Dexamethasone inhibits the reaction [the compound results in increased expression of RASGRP1 mRNA] (PMID 22185406)
- Quercetin inhibits the reaction [the compound results in increased expression of RASGRP1 mRNA] (PMID 22185406)
- tocotrienol, delta inhibits the reaction [the compound results in increased expression of RASGRP1 mRNA] (PMID 22185406)
- Dexamethasone promotes the reaction [the compound results in decreased expression of RASGRP3 mRNA] (PMID 22185406)
- Quercetin inhibits the reaction [the compound results in decreased expression of RASGRP3 mRNA] (PMID 22185406)
- tocotrienol, delta inhibits the reaction [the compound results in decreased expression of RASGRP3 mRNA] (PMID 22185406)
- Estradiol inhibits the reaction [the compound results in increased expression of RCAN2 mRNA] (PMID 16977382)
- the compound results in increased activity of and results in increased localization of REL protein (PMID 10188978, 19159680)
- Lithium promotes the reaction [the compound results in increased localization of REL protein] (PMID 19159680)
- phenethyl isothiocyanate inhibits the reaction [the compound results in increased expression of REL mRNA] (PMID 20423518)
- Resveratrol inhibits the reaction [the compound results in increased activity of and results in increased localization of REL protein] (PMID 10188978)
- 17-hydroxyjolkinolide B inhibits the reaction [the compound results in increased localization of and results in increased activity of RELA protein] (PMID 22080918)
- 1-dodecylsulfonyl-5N,6O-oxomethylidenenojirimycin inhibits the reaction [the compound affects the localization of RELA protein] (PMID 29191728)
- 2-(3-benzoyl)-4-hydroxy-1,1-dioxo-2H-1,2-benzothiazine-2-yl-1-phenylethanone inhibits the reaction [the compound results in increased phosphorylation of RELA protein] (PMID 27523796)
- [2,4,5,2',4',5'-hexachlorobiphenyl co-treated with PCB 180 co-treated with 2,4,5,2',5'-pentachlorobiphenyl] inhibits the reaction [the compound affects the localization of and results in increased activity of RELA protein] (PMID 26141388)
- [2,4,5,2',4',5'-hexachlorobiphenyl co-treated with PCB 180] inhibits the reaction [the compound affects the localization of and results in increased activity of RELA protein] (PMID 26141388)
- 2-(4-morpholinyl)-8-phenyl-4H-1-benzopyran-4-one inhibits the reaction [Drugs, Chinese Herbal inhibits the reaction [the compound results in increased expression of RELA protein]] (PMID 34874107)
- 2-(4-morpholinyl)-8-phenyl-4H-1-benzopyran-4-one inhibits the reaction [the compound affects the localization of RELA protein] (PMID 22974838, 23268108)
- 2-Acetylaminofluorene inhibits the reaction [the compound results in increased activity of RELA protein] (PMID 14670622)
- 2-chloro-4'-methoxychalcone inhibits the reaction [the compound affects the localization of RELA protein] (PMID 21988173)
- 3-(3-pyridinyl)-1-(4-pyridinyl)-2-propen-1-one inhibits the reaction [the compound results in increased phosphorylation of and affects the localization of RELA protein] (PMID 30776389)
- 3-(4-chlorophenylselanyl)-1-methyl-1H-indole inhibits the reaction [the compound results in increased expression of RELA mRNA] (PMID 33038329)
- 3,4-dihydroxybenzohydroxamic acid affects the reaction [the compound affects the localization of RELA protein] (PMID 25843059)
- 3,4-dihydroxybenzohydroxamic acid inhibits the reaction [the compound results in increased expression of RELA mRNA] (PMID 25843059)
- 3-(4-methylphenylsulfonyl)-2-propenenitrile inhibits the reaction [the compound affects the localization of RELA protein] (PMID 23236370)
- 3-(4-methylphenylsulfonyl)-2-propenenitrile inhibits the reaction [the compound results in increased phosphorylation of RELA protein] (PMID 33109608)
- 3-methylcatechol inhibits the reaction [the compound affects the localization of RELA protein] (PMID 18499097)
- 3-methylquercetin inhibits the reaction [the compound affects the localization of and results in increased activity of RELA protein] (PMID 18274639)
- 3-methylquercetin inhibits the reaction [the compound affects the localization of RELA protein] (PMID 20579867, 23774260)
- 3-O-beta-D-glucopyranosyl-spinasterol inhibits the reaction [the compound affects the localization of RELA protein] (PMID 22595195)
- 4-(4-fluorophenyl)sulfonyl-5-methylthio-2-phenyloxazole analog inhibits the reaction [the compound results in increased phosphorylation of RELA protein] (PMID 29650965)
- 4-(4-fluorophenyl)sulfonyl-5-methylthio-2-phenyloxazole inhibits the reaction [the compound results in increased phosphorylation of RELA protein] (PMID 29650965)
- 4-methylbenzaldehyde analog inhibits the reaction [the compound affects the localization of RELA protein] (PMID 27569861)
- 4-methylcatechol inhibits the reaction [the compound affects the localization of RELA protein] (PMID 18499097)
- 4-phenylbutyric acid inhibits the reaction [the compound affects the localization of RELA protein] (PMID 28245985)
- 5,7-dihydroxy-6-methoxy-2-phenylchromen-4-one analog inhibits the reaction [the compound results in increased localization of RELA protein] (PMID 22101131)
- 5-hydroxy-3,6,7,8,3',4'-hexamethoxyflavone inhibits the reaction [the compound affects the localization of RELA protein] (PMID 23542513)
- Acetylcysteine inhibits the reaction [the compound results in increased phosphorylation of RELA protein] (PMID 36343683)
- aciculatin inhibits the reaction [the compound results in increased phosphorylation of and affects the localization of RELA protein] (PMID 21548916)
- alachlor inhibits the reaction [the compound affects the localization of RELA protein] (PMID 15907790)
- amyrone inhibits the reaction [the compound results in increased expression of RELA protein] (PMID 26271896)
- apigenin-6,8-di-C-glycopyranoside inhibits the reaction [the compound affects the localization of RELA protein] (PMID 21608987, 31350693)
- arvelexin analog inhibits the reaction [the compound affects the localization of RELA protein] (PMID 25451575)
- asarone inhibits the reaction [the compound affects the localization of RELA protein] (PMID 25066769)
- Aspirin inhibits the reaction [the compound results in increased localization of RELA protein] (PMID 18786831)
- astragalin inhibits the reaction [the compound results in increased localization of RELA protein] (PMID 22210036)
- aureusidin inhibits the reaction [the compound results in increased expression of and affects the localization of RELA protein] (PMID 31790703)
- baicalein inhibits the reaction [[the compound co-treated with Galactosamine] affects the localization of RELA protein] (PMID 20850421)
- Bee Venoms inhibits the reaction [the compound results in increased localization of and results in increased activity of RELA protein] (PMID 17570326)
- Bee Venoms inhibits the reaction [the compound results in increased localization of RELA protein] (PMID 18507870)
- benzyloxycarbonylleucyl-leucyl-leucine aldehyde inhibits the reaction [the compound results in increased localization of RELA protein] (PMID 11543732)
- beta-hydroxyisovalerylshikonin inhibits the reaction [the compound affects the localization of RELA protein] (PMID 24365262)
- beta-ionone inhibits the reaction [the compound affects the localization of RELA protein] (PMID 23268108)
- bis(3-hydroxyphenyl) diselenide inhibits the reaction [the compound affects the localization of RELA protein] (PMID 19298695)
- Caffeine inhibits the reaction [the compound affects the localization of RELA protein] (PMID 22974838)
- Carbaryl inhibits the reaction [the compound affects the localization of RELA protein] (PMID 15907790)
- Carbenoxolone inhibits the reaction [the compound results in increased phosphorylation of RELA protein] (PMID 27523796)
- Carticaine inhibits the reaction [the compound results in increased phosphorylation of RELA protein] (PMID 32687258)
- catechol inhibits the reaction [the compound affects the localization of RELA protein] (PMID 18499097)
- cavidine inhibits the reaction [the compound results in increased expression of RELA protein] (PMID 26102009)
- chaetoglobosins inhibits the reaction [the compound results in increased phosphorylation of RELA protein] (PMID 33285210)
- Chalcone analog inhibits the reaction [the compound results in increased activity of RELA protein] (PMID 22155221)
- Chalcone analog inhibits the reaction [the compound results in increased expression of RELA mRNA] (PMID 22155221)
- Chalcone analog inhibits the reaction [the compound results in increased localization of RELA protein] (PMID 22155221)

Compound: Lipopolysaccharides (MeSH D008070)
